# T-box(Ala) regulon

Organism: Clostridium perfringens ATCC 13124
Source: RegPrecise 3
Regulator type: RNA regulatory element
Size: 3 genes in 2 operons
Method: comparative genomics reconstruction; positions are relative to the first gene's start codon

Regulated operons:
- alaR-alaT. Element: GAAAAACAGTGAAGA... at -435 (score 63.1). Genes: alaR (CPF_0706): Transcriptional regulator, AsnC family; alaT (CPF_0707): aminotransferase, class I/II.
- alaS. Element: ATGAAAAGCGTTGAC... at -330 (score 102.5). Genes: alaS (CPF_2033): Alanyl-tRNA synthetase (EC 6.1.1.7).

Biological process: Amino acid metabolism
Effector: Ala-tRNA
Regulator family: RF00230
Regulog: T-box(Ala) - Clostridiaceae
